Dual specificity protein phosphatase 12 (gene DUSP12, UniProt Q9UNI6, HMDBP08904, locus 1q21-q22); also called Dual specificity tyrosine phosphatase YVH1

Organism: Homo sapiens
EC: 3.1.3.16, 3.1.3.48
Location: Nucleus
General function: Involved in phosphatase activity
Domains: DSPc (PF00782)

Reactions
Protein tyrosine phosphate + Water = protein tyrosine + Phosphate (experimental data)
A phosphoprotein + Water = a protein + Phosphate (experimental data)

Associated metabolites
Phosphate; Calcium; Water

Gene Ontology
Biological process: positive regulation of glucokinase activity
Cellular component: cytoplasm; nucleus
Component: cell part; intracellular
Function: zinc ion binding; transition metal ion binding; phosphoric ester hydrolase activity; phosphatase activity; hydrolase activity; phosphoprotein phosphatase activity; ion binding; catalytic activity; binding; protein tyrosine/serine/threonine phosphatase activity; hydrolase activity, acting on ester bonds; metal ion binding; cation binding
Molecular function: protein tyrosine/serine/threonine phosphatase activity; protein tyrosine phosphatase activity; zinc ion binding; metal ion binding
Process: phosphorus metabolic process; metabolic process; cellular metabolic process; protein amino acid dephosphorylation; dephosphorylation; phosphate metabolic process

References
PMID 15489334, PMID 16710414, PMID 19413330, PMID 10446167